Relations of Homo sapiens EPHA10 in Comparative Toxicogenomics Database, through Pathway Commons
Gene-to-gene relations here were derived automatically, often by joining two papers through a shared chemical. They need not mean that one gene acts on the other.

EPHA10 is affected by 17beta-estradiol [PMID 31614463]; Arsenic [PMID 25304211]; CGP 52608 [PMID 28238834]; S-(1,2-dichlorovinyl)-L-cysteine [PMID 35811015]; acrylamide [PMID 32763439]; aflatoxin B1 [PMID 27153756, 30157460]; aldehyde [PMID 25014914]; arsenite(3-) [PMID 23974009]; benzo[a]pyrene [PMID 27901495]; benzo[e]pyrene [PMID 30157460]; bisphenol A [PMID 25181051, 32756504]; butanal [PMID 26079696]; cyclosporin A [PMID 27989131]; diazinon [PMID 22964155]; ethylparaben [PMID 37690743]; kojic acid [PMID 16595896]; malathion [PMID 37047231]; methapyrilene [PMID 30157460]; pentanal [PMID 26079696]; permethrin [PMID 37047231]; propanal [PMID 26079696]; sodium arsenite [PMID 34032870]; thalidomide [PMID 32756504]; triclosan [PMID 30510588]; valproic acid [PMID 29154799].
EPHA10 is in a complex with RORA.